Organism: Paracoccus denitrificans (strain Pd 1222)

Member: Glycogen synthase, gene glgA (Pden_4426), UniProt A1BAE6, EC 2.4.1.21
  [(1->4)-alpha-D-glucosyl](n) + ADP-alpha-D-glucose = [(1->4)-alpha-D-glucosyl](n+1) + ADP + H(+) [RHEA:18189]
  Evidence for the pathway: by sequence model

Pathway: glycogen biosynthesis (glycan biosynthesis) in Paracoccus denitrificans (strain Pd 1222).
